Mechanistic pathway for heterogeneously catalyzed arylation reaction
Recent advances on the transition-metal-catalyzed synthesis of imidazopyridines: an updated coverage. Gagandeep Kour Reen, et al. Beilstein J Org Chem. 2019;15:1612-1704. PMC6664406, S191
